Reaction: Protein N6-acetyl-L-lysine (MNXM149170) + NAD(+) (MNXM8) + H2O (WATER) = H(+) (MNXM1) + nicotinamide (MNXM216) + Protein lysine (MNXM729229) + 2''-O-acetyl-ADP-D-ribose (MNXM732228)
Mass and charge balanced.
Compounds:
- Protein N6-acetyl-L-lysine (MNXM149170; keggC:C20743), C9H15N3O3*2, charge 0, SMILES [*]NC(=O)[C@H](CCCCNC(C)=O)NC([*])=O
- NAD(+) (MNXM8; chebi:57540), C21H26N7O14P2, charge -1, SMILES NC(=O)C1=CC=C[N+]([C@@H]2O[C@H](COP(=O)([O-])OP(=O)([O-])OC[C@H]3O[C@@H](N4C=NC5=C4N=CN=C5N)[C@H](O)[C@@H]3O)[C@@H](O)[C@H]2O)=C1
- H2O (WATER; mnx:WATER), H2O, charge 0, SMILES [H]O[H]
- H(+) (MNXM1; mnx:PROTON), H, charge 1, SMILES [H+]
- nicotinamide (MNXM216; chebi:17154), C6H6N2O, charge 0, SMILES NC(=O)C1=CC=CN=C1
- Protein lysine (MNXM729229; keggC:C02188), C7H13N3O2*2, charge 0, SMILES [*]NC(=O)[C@H](CCCCN)NC([*])=O
- 2''-O-acetyl-ADP-D-ribose (MNXM732228; chebi:83767), C17H23N5O15P2, charge -2, SMILES CC(=O)O[C@H]1C(O)O[C@H](COP(=O)([O-])OP(=O)([O-])OC[C@H]2O[C@@H](N3C=NC4=C(N)N=CN=C43)[C@H](O)[C@@H]2O)[C@H]1O

The same reaction in each source database:
- KEGG: NAD+ + Protein N6-acetyl-L-lysine + H2O <=> Nicotinamide + Protein lysine + O-Acetyl-ADP-ribose + H+

Names: protein acetyllysine N-acetyltransferase
EC numbers: 2.3.1.286 (protein acetyllysine N-acetyltransferase)
Source identifiers: KEGG R10634
MetaNetX MNXR113958
